Organism: Homo sapiens

Regulation collected from pathway and interaction resources:
CAMK2A (Calcium/calmodulin-dependent protein kinase type II subunit alpha) activates [this gene product] [PhosphoSite, SIGNOR; PMID 19666841, 22101522, 25815641, 28882890, 30385719, 31622781, 33410863]
FGF12 (Fibroblast growth factor 12) inhibits [this gene product] [DIP, HINT, SIGNOR; PMID 22705208, 25232683, 33961781, 20679355]
FGF13 (Fibroblast growth factor 13) inhibits [this gene product] [CellTalkDB, Cellinker, Fantom5, HINT, Ramilowski2015, SIGNOR, connectomeDB2020, iTALK, talklr; PMID 21817159, 22705208, 33961781, 20679355]
NEDD4L (E3 ubiquitin-protein ligase NEDD4-like) inhibits [this gene product] [BioGRID, HPRD, SIGNOR; PMID 28296171, 15217910, 15548568, 23778145]
PRKACA (cAMP-dependent protein kinase catalytic subunit alpha) acts on [this gene product] [PhosphoSite; PMID 12242273, 22514276, 24795344, 25501501]
CAMK2D (Calcium/calmodulin-dependent protein kinase type II subunit delta) activates (majority of sources) or inhibits [this gene product] [IntAct, PhosphoSite, SIGNOR, iPTMnet; PMID 22514276, 28882890, 33410863]
FYN (Tyrosine-protein kinase Fyn) inhibits [this gene product] [PhosphoSite, SIGNOR, iPTMnet, phosphoELM; PMID 15831816, 34373326]
CAMK2B (Calcium/calmodulin-dependent protein kinase type II subunit beta) activates [this gene product] [SIGNOR; PMID 33410863]
CAMK2G (Calcium/calmodulin-dependent protein kinase type II subunit gamma) activates [this gene product] [SIGNOR; PMID 33410863]
FGF11 (Fibroblast growth factor 11) inhibits [this gene product] [SIGNOR; PMID 20679355]
FGF14 (Fibroblast growth factor 14) inhibits [this gene product] [SIGNOR; PMID 20679355]
PRKAA1 (5'-AMP-activated protein kinase catalytic subunit alpha-1) inhibits [this gene product] [PhosphoSite, SIGNOR; PMID 30759345]
PRKAA1+PRKAA2+PRKAB1+PRKAB2+PRKAG1+PRKAG2+PRKAG3 complex activates [this gene product] [SIGNOR; PMID 33410863]
SGK3 (Serine/threonine-protein kinase Sgk3) activates [this gene product] [SIGNOR; PMID 33410863]
SNTA1 (Alpha-1-syntrophin) acts on [this gene product] [HPRD, PDZBase; PMID 9412493]
SNTG2 (Gamma-2-syntrophin) acts on [this gene product] [DOMINO, HPRD, Lit-BM-17, PDZBase, SPIKE; PMID 12429735]
Signalling regulators without a cited paper, each activates [this gene product]: CGA, DAND5, EIF1AX [Wang]
Signalling regulators without a cited paper, each inhibits [this gene product]: PHGDH [Wang]
Signalling regulators without a cited paper, each acts on [this gene product]: PRKCA [PhosphoSite]
AR (Androgen receptor) regulates transcription of [this gene product] [HTRIdb; PMID 20610535]
CTNNB1 (Catenin beta-1) represses transcription of [this gene product] [Pavlidis2021; PMID 27068063]
ESR1 (Estrogen receptor) represses transcription of [this gene product] [PAZAR, SIGNOR, DoRothEA confidence D; PMID 24493753]
FOXK1 (Forkhead box protein K1) induces transcription of [this gene product] [ExTRI, NTNU.Curated; PMID 10551797]
FOXO1 (Forkhead box protein O1) induces transcription of [this gene product] [ExTRI, NTNU.Curated; PMID 22400069]
TCF7L2 (Transcription factor 7-like 2) represses transcription of [this gene product] [Pavlidis2021; PMID 27068063]
hsa-miR-192-5p targets the mRNA of [this gene product] [miRTarBase; PMID 26209011]
Phosphorylation at Ser11 by CAMK2A [PhosphoSite]
Phosphorylation at Ser12 by CAMK2A [PhosphoSite]
Phosphorylation at Thr17 by CAMK2A [PhosphoSite]
Phosphorylation at Ser20 by CAMK2A [PhosphoSite]
Phosphorylation at Ser42 by CAMK2A [PhosphoSite]
Phosphorylation at Ser61 by CAMK2A [PhosphoSite]
Phosphorylation at Thr101 by PRKAG2 [PhosphoSite, SIGNOR; PMID 30759345, 33410863]; PRKAG1 [PhosphoSite, SIGNOR; PMID 30759345, 33410863]; PRKAG3 [PhosphoSite, SIGNOR; PMID 30759345, 33410863]; PRKAA1 [PhosphoSite, SIGNOR; PMID 30759345, 33410863]; PRKAB1 [PhosphoSite, SIGNOR; PMID 30759345, 33410863]; PRKAB2 [PhosphoSite, SIGNOR; PMID 30759345, 33410863]; PRKAA2 [PhosphoSite, SIGNOR; PMID 30759345, 33410863]
Phosphorylation at Thr455 by CAMK2A [PhosphoSite]
Phosphorylation at Ser457 by CAMK2A [PhosphoSite]
Phosphorylation at Ser460 by CAMK2A [PhosphoSite]
Phosphorylation at Ser464 by CAMK2A [PhosphoSite]
Phosphorylation at Ser471 by CAMK2A [PhosphoSite]
Phosphorylation at Ser483 by CAMK2A [PhosphoSite]
Phosphorylation at Ser484 by SGK3 [SIGNOR; PMID 33410863]; CAMK2A [PhosphoSite]
Phosphorylation at Ser497 by CAMK2A [PhosphoSite]
Phosphorylation at Ser499 by CAMK2A [PhosphoSite]
Phosphorylation at Ser510 by CAMK2A [PhosphoSite]
Phosphorylation at Ser516 by CAMK2D [PhosphoSite, SIGNOR; PMID 22514276, 33410863]; CAMK2A [PhosphoSite, SIGNOR; PMID 33410863]; CAMK2G [SIGNOR; PMID 33410863]; CAMK2B [SIGNOR; PMID 33410863]; PRKACA [PhosphoSite]
Phosphorylation at Ser524 by PRKACA [PhosphoSite]
Phosphorylation at Ser525 by PRKACA [PhosphoSite]
Phosphorylation at Ser528 by CAMK2A [PhosphoSite]; PRKACA [PhosphoSite]
Phosphorylation at Ser539 by CAMK2A [PhosphoSite]
Phosphorylation at Thr570 by CAMK2A [PhosphoSite]
Phosphorylation at Ser571 by CAMK2A [PhosphoSite, SIGNOR; PMID 33410863]; CAMK2D [SIGNOR; PMID 33410863]; CAMK2G [SIGNOR; PMID 33410863]; CAMK2B [SIGNOR; PMID 33410863]
Phosphorylation at Ser577 by CAMK2A [PhosphoSite]
Phosphorylation at Thr594 by CAMK2D [PhosphoSite, SIGNOR; PMID 22514276, 33410863]; CAMK2A [SIGNOR; PMID 33410863]; CAMK2G [SIGNOR; PMID 33410863]; CAMK2B [SIGNOR; PMID 33410863]
Phosphorylation at Ser664 by SGK3 [SIGNOR; PMID 33410863]; CAMK2A [PhosphoSite]
Phosphorylation at Ser667 by CAMK2A [PhosphoSite]
Phosphorylation at Ser1003 by CAMK2A [PhosphoSite]
Phosphorylation at Tyr1494 by FYN [PhosphoSite, phosphoELM]
Phosphorylation at Tyr1495 by FYN [PhosphoSite, SIGNOR, phosphoELM; PMID 15831816]
Phosphorylation at Ser1503 by CAMK2A [PhosphoSite]; PRKCA [PhosphoSite]
Phosphorylation at Ser1865 by CAMK2A [PhosphoSite]
Phosphorylation at Ser1885 by CAMK2A [PhosphoSite]
Phosphorylation at Ser1920 by CAMK2A [PhosphoSite]
Phosphorylation at Ser1925 by CAMK2A [PhosphoSite]
Phosphorylation at Ser1934 by CAMK2D [SIGNOR; PMID 28882890]; CAMK2A [PhosphoSite]
Phosphorylation at Ser1937 by CAMK2A [PhosphoSite]
Phosphorylation at Ser1985 by CAMK2D [SIGNOR; PMID 28882890]
Phosphorylation at Ser1998 by CAMK2A [PhosphoSite]
Phosphorylation at Ser2007 by CAMK2A [PhosphoSite]
Binding partners, no direction known: CALM1 [BioGRID, DIP, ELM, HINT, IntAct, Lit-BM-17; PMID 15746172, 21167176, 16505387, 22705208, 22331908, 25232683, 25370050, 11807557]; CALM2 [DIP, ELM, HINT, IntAct, Lit-BM-17; PMID 16505387, 22705208, 21167176, 31072926, 11807557, 22331908, 25232683, 15746172]; CALM3 [DIP, ELM, HINT, IntAct, Lit-BM-17; PMID 16505387, 22705208, 21167176, 11807557, 15746172, 22331908, 25232683]; NEDD4 [BioGRID, HINT; PMID 31614475, 15217910]; RGS2 [HPRD, SPIKE; PMID 16169070]; [this gene product] [HINT, HPRD; PMID 25370050, 16637659]

Intercellular roles and location: cell surface, extracellular, intracellular, ion channel, peripheral, plasma membrane, transmembrane, transporter

Target: SCN5A
Identifier: Q14524
Protein name: Sodium channel protein type 5 subunit alpha